Pathway figure: UCNPs-Ce6-mediated PDT and the mechanism of autophagy.Notes: UCNPs-Ce6-mediated PDT exhibits an autophagic response through the PI3K/Akt/mTOR signaling pathway that is regulated by ROS, which causes the ABCA1-dependent cholesterol efflux
Paper: Upconversion nanoparticle-mediated photodynamic therapy induces autophagy and cholesterol efflux of macrophage-derived foam cells via ROS generation. Xiaobo B Han, et al. Cell Death Dis. 2017 Jun;8(6):e2864. PMC5520901, Figure 8
Possible Homo sapiens genes, matched automatically to the figure's text: SAMD9L, MTOR, ABCA1

Caption: Schematic diagram of UCNPs-Ce6-mediated PDT and the mechanism of autophagy.Notes: UCNPs-Ce6-mediated PDT exhibits an autophagic response through the PI3K/Akt/mTOR signaling pathway that is regulated by ROS, which causes the ABCA1-dependent cholesterol efflux
